N,1,2-tri-(9Z-octadecenoyl)-sn-glycero-3-phosphoethanolamine (cpd41395) in ModelSEED biochemistry

formula C59H109NO9P, charge -1; SMILES CCCCCCCC/C=C\CCCCCCCC(=O)NCCOP(=O)([O-])OC[C@@H](COC(=O)CCCCCCC/C=C\CCCCCCCC)OC(=O)CCCCCCC/C=C\CCCCCCCC; InChIKey FKSBBLIERCUNPB-WTZXFCJFSA-M

Synonyms: (2R)-2,3-bis{[(9Z)-octadec-9-enoyl]oxy}propyl 2-{[(9Z)-octadec-9-enoyl]amino}ethyl phosphate; N-oleoyl-1,2-dioleoyl-sn-glycero-3-phosphoethanolamine(1-)

ChEBI 85291

Formed in:
- 2 1,2-(9Z-octadecenoyl)-sn-glycero-3-phosphoethanolamine <=> H+ + 2-(9Z-octadecenoyl)-sn-glycero-3-phosphoethanolamine + N,1,2-tri-(9Z-octadecenoyl)-sn-glycero-3-phosphoethanolamine (rxn53857)
- 1-Hexadecanoyl-2-(9Z-octadecenoyl)-sn-glycero-3-phosphocholine + 1,2-(9Z-octadecenoyl)-sn-glycero-3-phosphoethanolamine <=> H+ + 1-Palmitoylglycerophosphocholine + N,1,2-tri-(9Z-octadecenoyl)-sn-glycero-3-phosphoethanolamine (rxn54110)
Consumed in:
- H2O + N,1,2-tri-(9Z-octadecenoyl)-sn-glycero-3-phosphoethanolamine <=> H+ + 1,2-(9Z-octadecenoyl)-sn-glycero-3-phosphate + Oleoylethanolamide (rxn52105)